ATOH1
Type: protein
Organism: Homo sapiens
Identifier: Q92858
Protein name: Transcription factor ATOH1

Curated causal relations that act on it:
- JAK2 (Tyrosine-protein kinase JAK2) up-regulates the quantity of ATOH1 by phosphorylation at Tyr80 (CTARAAQyLLHSPEL).
  Evidence (PMID 29168692; Homo sapiens, DAOY cell): We discovered tyrosine 78 of Atoh1 is phosphorylated by a Jak2-mediated pathway only in tumor-initiating cells and in human SHH-type medulloblastoma. Phosphorylation of tyrosine 78 stabilizes Atoh1, increases Atoh1's transcriptional activity, and is independent of canonical Jak2 signaling.
- HES1 (Transcription factor HES-1) represses the expression of ATOH1 by transcriptional regulation (indirect).
  Evidence (PMID 30030829; Mus musculus, neuron): The basic-helixloop-helix factors HES1 and HES5 repress the expression of the proneural genes (Ascl1, Atoh1, Neurog1 and Neurog2) and thereby inhibit NSCs differentiation and neuron production
- HES5 (Transcription factor HES-5) represses the expression of ATOH1 by transcriptional regulation (indirect).
  Evidence (PMID 30030829; Mus musculus, neuron): The basic-helixloop-helix factors HES1 and HES5 repress the expression of the proneural genes (Ascl1, Atoh1, Neurog1 and Neurog2) and thereby inhibit NSCs differentiation and neuron production
- HUWE1 (E3 ubiquitin-protein ligase HUWE1) down-regulates the quantity of ATOH1 by ubiquitination.
  Evidence (PMID 32336296; Homo sapiens): Huwe1 ubiquitinates and degrades Atoh1, and robustly affects development of GNPs that express this transcription factor [ xref ]. This provides further evidence that phosphorylation of Atoh1 affects Huwe1-mediated degradation, and demonstrates that Huwe1 inhibits Atoh1 to affect cellular differentiation in multiple cell types.